setoperone
organism not stated, Comparative Toxicogenomics Database, MeSH C045359

Interactions in context:
- setoperone binds to and results in decreased activity of DRD2 protein (PMID 2524857)
